Pathway figure: Model of the ςB signal transduction network
Paper: New Family of Regulators in the Environmental Signaling Pathway Which Activates the General Stress Transcription Factor ςB of Bacillus subtilis. Samina Akbar, et al. J Bacteriol. 2001 Feb;183(4):1329-1338. PMC95007, F1

Caption: Model of the ςB signal transduction network. (A) Two signaling pathways converge on phosphorylated RsbV (RsbV-P), the antagonist form found in unstressed cells. The energy-signaling pathway terminates with the RsbP PP2C phosphatase, which may employ its PAS domain to sense energy stress (). In contrast, the environmental signaling pathway terminates with the RsbU PP2C phosphatase, which is activated by upstream elements (, ). When activated by stress, either the RsbP or the RsbU phosphatase removes the serine phosphate from RsbV-P (, , ). Dephosphorylated RsbV then binds the RsbW anti-ς factor, forcing it to release ςB, which can then activate its target general stress genes (, , ). (B) The upstream signaling elements which activate RsbU include the RsbS antagonist and the RsbT kinase, which are homologs of RsbV and RsbW, respectively (, ). Unphosphorylated RsbS is thought to be the antagonist form found in unstressed cells, and this form binds the RsbT kinase. Following environmental stress, RsbS is phosphorylated by RsbT, which is then released to bind and activate the RsbU phosphatase by direct protein-protein interaction (, ). Genetic and biochemical analyses indicate that RsbR (shaded) acts as a positive regulator of ςB activity by magnifying the activity of the RsbT kinase (, ). In contrast, the RsbX PP2C phosphatase appears to fulfill a feedback role by indirectly communicating the level of ςB protein in the cell (, , ). We show here that the four RsbR paralogs (shaded box) also act via the environmental signaling pathway.
